Pathway figure: Recent Development of the Molecular and Cellular Mechanisms of Hydrogen Sulfide Gasotransmitter
Paper: Recent Development of the Molecular and Cellular Mechanisms of Hydrogen Sulfide Gasotransmitter. Jianyun Liu, et al. Antioxidants (Basel). 2022 Sep;11(9):1788. PMC9495975, F4
Text mining of the figure suggests these Homo sapiens genes: NFKB1, RELA, SYT1, GORASP1, WNK1, REL, CD40, ARHGEF7, ASCC1, H3P40, TLR1, TLR2, TLR3, TLR4, TLR5, TLR6, TLR7, TLR8, TLR9, TLR10, IKBKG, IKBKB, CHUK, ALYREF

Caption: NF-κB signaling pathway. H2S donors (GYY4137 and NaHS) suppress the upregulation of phospho-IκB, as shown in red, and LPS-induced inflammation [,]. Created with BioRender.com.
